MYO1B (myosin IB)
Signalling relations curated in SPIKE. Organism: Homo sapiens.

- Member of: Myo (family)
- Upstream: MYC activates (+) MYO1B by transcription regulation. MYC putative target genes [Zeller 2006, PMID 17093053]
- Interacts with: MAP3K3 (Y2H) [PMID 14743216, 17145710]; PTP4A3 (Y2H) [PMID 17145710]; CIAO1 (Y2H) [PMID 17145710]; RIPK3 (Y2H) [PMID 14743216, 17145710]; MYC (IP) [PMID 17353931]; GRB2 (Y2H) [PMID 17145710]; BRF2 (Y2H) [PMID 17145710, 17353931]; EIF4A2 (IP) [PMID 17353931]; TSC22D1 (Y2H) [PMID 17145710]